Reactions with no subsystem in Candidatus Midichloria mitochondrii (part 2 of 3)
Subsystem of Lesiczka2024 - Genome-scale Metabolic Model Midichloria mitochondrii (BioModels MODEL2404170001), a genome-scale metabolic model of Candidatus Midichloria mitochondrii. It holds 376 reactions and 102 genes.

119. Pyruvate dehydrogenase (PDH), EC 1.2.1.51, 1.2.4.1, 1.8.1.4, 2.3.1.12
   Coenzyme A + Nicotinamide adenine dinucleotide + Pyruvate -> Acetyl-CoA + CO2 + Nicotinamide adenine dinucleotide - reduced  (cytosol)
   Genes: Ir9_Mm_00253 or Ir9_Mm_00637
   Rhea 28042, 28043; KEGG R00209; MetaNetX MNXR102425

120. Cysteine desulfurase (CYSDSF)
   L-Cysteine <-> L-Alanine + Sulfur  (cytosol)
   Genes: Ir9_Mm_01296
   MetaNetX MNXR138195

121. Biotin synthase (BTS3r), EC 2.8.1.6
   Dethiobiotin + 2 Sulfur <-> Biotin + Hydrogen sulfide  (cytosol)
   Genes: Ir9_Mm_00131
   MetaNetX MNXR138148

122. Hydrogen sulfide oxidation (H2SO)
   Hydrogen sulfide + 2 O2 -> 2 H+ + Sulfate  (cytosol)
   Genes: none (spontaneous)
   MetaNetX MNXR100493

123. Biotin synthase (BTS4), EC 2.8.1.6
   S-Adenosyl-L-methionine + Dethiobiotin + Sulfur -> Biotin + 5'-Deoxyadenosine + H+ + L-Methionine  (cytosol)
   Genes: Ir9_Mm_00131
   MetaNetX MNXR138149

124. 5'-deoxyadenosine nuclosidase (5DOAN)
   5'-Deoxyadenosine + H2O -> 5'-deoxyribose + Adenine  (cytosol)
   Rhea 29859, 29860; MetaNetX MNXR95069

125. Methionine racemase (DLMETR)
   L-Methionine <-> D-Methionine  (cytosol)

126. Methionine oxidation (spontaneous) (METOX1s)
   Hydrogen peroxide + L-Methionine -> H2O + L-Methionine Sulfoxide  (cytosol)
   Genes: none (spontaneous)
   MetaNetX MNXR101479

127. Methionine oxidation 2 (spontaneous) (METOX2s)
   Hydrogen peroxide + L-Methionine -> H2O + L-methionine-R-sulfoxide  (cytosol)
   Genes: none (spontaneous)
   MetaNetX MNXR138590

128. L-methionine-R-sulfoxide reductase (METSOXR2), EC 1.8.4.14
   L-methionine-R-sulfoxide + Reduced thioredoxin -> H2O + L-Methionine + Oxidized thioredoxin  (cytosol)
   Genes: Ir9_Mm_01274
   KEGG R07608; MetaNetX MNXR138594

129. MS_1
   L-Homocysteine + 5 Methyltetrahydropteroyltri L glutamate C25H36N8O12 <-> Tetrahydropteroyltri L glutamate C24H34N8O12 + L-Methionine  (cytosol)
   Genes: Ir9_Mm_00364

130. 5-methyltetrahydropteroyltriglutamate methyltransferase (MHPGLUT2)
   S-Adenosyl-L-homocysteine + H+ + 5 Methyltetrahydropteroyltri L glutamate C25H36N8O12 <-> S-Adenosyl-L-methionine + Tetrahydropteroyltri L glutamate C24H34N8O12  (cytosol)

131. S-adenosylmethione:2-demthylmenaquinole methyltransferase (menaquinone 8) (AMMQLT8), EC 2.1.1.163
   2-Demethylmenaquinol 8 + S-Adenosyl-L-methionine -> S-Adenosyl-L-homocysteine + H+ + Menaquinol 8  (cytosol)
   Genes: Ir9_Mm_00312
   Rhea 30063, 30064; MetaNetX MNXR95819

132. Cytosine 5 methyltransferase (CYTOM), EC 2.1.1.37
   S-Adenosyl-L-methionine + Cytosine <-> 5-Methylcytosine + S-Adenosyl-L-homocysteine + H+  (cytosol)
   MetaNetX MNXR97062

133. Quinol monooxygenase (menaquinol 8) (QMO3)
   Menaquinol 8 + 2 O2 -> 2 H+ + Menaquinone 8 + 2 Superoxide anion  (cytosol)
   Rhea 29183, 29184; MetaNetX MNXR103393

134. NADH dehydrogenase (menaquinone-8 & 0 protons) (NADH10)
   H+ + Menaquinone 8 + Nicotinamide adenine dinucleotide - reduced -> Menaquinol 8 + Nicotinamide adenine dinucleotide  (cytosol)
   Genes: Ir9_Mm_01193
   Rhea 29243, 29244; MetaNetX MNXR101863

135. Superoxide dismutase (SPODM), EC 1.15.1.1
   2 H+ + 2 Superoxide anion -> Hydrogen peroxide + O2  (cytosol)
   Genes: Ir9_Mm_00941
   Rhea 20696, 20697; KEGG R00275; MetaNetX MNXR104498

136. S-adenosylmethione:2-demethylmenaquinone methyltransferase (AMMQT8_2)
   2-Demethylmenaquinone 8 + S-Adenosyl-L-methionine -> S-Adenosyl-L-homocysteine + H+ + Menaquinone 8  (cytosol)
   Genes: Ir9_Mm_00312
   MetaNetX MNXR95823

137. Aminopeptidase  Ala Leu (AMPTASEAL)
   L alaninylleucine + H2O -> L-Alanine + L-Leucine  (cytosol)
   Genes: Ir9_Mm_01083

138. Hydrolysis of Leucylleucine in the small intestine for cellular uptake (LEULEULAPc), EC 3.4.13
   H2O + Leucylleucine <-> 2 L-Leucine  (cytosol)
   Genes: Ir9_Mm_01083
   MetaNetX MNXR101050

139. Aminopeptidase  Ala Thr (AMPTASEAT)
   L alaninylthreonine + H2O -> L-Alanine + L-Threonine  (cytosol)
   Genes: Ir9_Mm_01083

140. Aminopeptidase  Ala Trp (AMPTASEATRP)
   L alaninyltryptophan + H2O -> L-Alanine + L-Tryptophan  (cytosol)
   Genes: Ir9_Mm_01083

141. Aminopeptidase  Gly Gln (AMPTASEGGLN)
   L glycinylglutamine + H2O -> L-Glutamine + Glycine  (cytosol)
   Genes: Ir9_Mm_01083

142. Glutamine-fructose-6-phosphate transaminase (GF6PTA), EC 2.6.1.16
   D-Fructose 6-phosphate + L-Glutamine -> D-Glucosamine 6-phosphate + L-Glutamate  (cytosol)
   Genes: Ir9_Mm_00554
   MetaNetX MNXR100107

143. 3-sulfino-alanine transaminase (irreversible) (3SALATAi), EC 2.6.1.1
   3-Sulfino-L-alanine + 2-Oxoglutarate + H+ <-> 3-Sulfinopyruvate + L-Glutamate  (cytosol)
   MetaNetX MNXR94980

144. Gamma glutamyl cadaverine synthase (GG15DAPS)
   1,5-Diaminopentane + ATP + L-Glutamate -> ADP + Gamma glutamyl cadaverine synthase + H+ + Phosphate  (cytosol)
   Genes: Ir9_Mm_01275

145. Gamma glutamyl cadaverine oxidase (GG15DAPO)
   Gamma glutamyl cadaverine synthase + H2O + O2 -> Gamma glutamyl delta Aminopentanal + Hydrogen peroxide + Ammonium  (cytosol)

146. Gamma glutamyl delta aminovalerate dehydrogenase (GG15DAPDxr)
   Gamma glutamyl delta Aminopentanal + H2O + Nicotinamide adenine dinucleotide <-> Gamma glutamyl gamma delta Aminovalerate acid + 2 H+ + Nicotinamide adenine dinucleotide - reduced  (cytosol)

147. Gamma glutamyl delta amino valeric acid hydrolase (GG15DAPAH)
   Gamma glutamyl gamma delta Aminovalerate acid + H2O -> 5-Aminopentanoate + L-Glutamate  (cytosol)
   Genes: Ir9_Mm_01236

148. Gamma glutamyl putrescine synthase (GGPTRCS), EC 6.3.1.11
   ATP + L-Glutamate + Putrescine -> ADP + Gamma-glutamyl-putrescine + H+ + Phosphate  (cytosol)
   Genes: Ir9_Mm_01275
   MetaNetX MNXR100132

149. Gamma glutamyl putrescine oxidase (GGPTRCO)
   Gamma-glutamyl-putrescine + H2O + O2 -> Gamma-glutamyl-gamma-butyraldehyde + Hydrogen peroxide + Ammonium  (cytosol)
   MetaNetX MNXR100131

150. Gamma glutamyl gamma aminobutyric acid dehydrogenase (GGGABADxr)
   Gamma-glutamyl-gamma-butyraldehyde + H2O + Nicotinamide adenine dinucleotide <-> Gamma-glutamyl-gamma aminobutyric acid + 2 H+ + Nicotinamide adenine dinucleotide - reduced  (cytosol)

151. Branched-chain-amino-acid transaminase (ILETA2)
   (S)-3-Methyl-2-oxopentanoate + L-Glutamate <-> 2-Oxoglutarate + L-Isoleucine  (cytosol)
   Genes: Ir9_Mm_00897

152. 2-Oxogluterate dehydrogenase (AKGDH), EC 1.2.1.52, 1.2.4.2, 1.8.1.4, 2.3.1.61
   2-Oxoglutarate + Coenzyme A + Nicotinamide adenine dinucleotide -> CO2 + Nicotinamide adenine dinucleotide - reduced + Succinyl-CoA  (cytosol)
   Genes: Ir9_Mm_00634 and Ir9_Mm_00635
   Rhea 27786, 27787; KEGG R08549; MetaNetX MNXR95655

153. ASPA2
   3-Sulfino-L-alanine + 2-Oxoglutarate + H+ -> 3-Sulfinopyruvate + L-Glutamate  (cytosol)
   Genes: Ir9_Mm_00324

154. L erythro 4 Hydroxyglutamate2 oxoglutarate aminotransferase (EHGLAT), EC 2.6.1.23
   2-Oxoglutarate + L erythro 4 Hydroxyglutamate -> 4 Hydroxy 2 oxoglutarate + L-Glutamate  (cytosol)
   Genes: Ir9_Mm_00324
   MetaNetX MNXR97908

155. Aminopeptidase  Gly Glu (AMPTASEGGLU)
   L glycinylglutamate + H2O -> L-Glutamate + Glycine  (cytosol)
   Genes: Ir9_Mm_01083

156. Aminopeptidase  Gly Met (AMPTASEGM)
   L Glycinylmethionine + H2O -> Glycine + L-Methionine  (cytosol)
   Genes: Ir9_Mm_01083

157. Aminopeptidase  Gly Ser (AMPTASEGS)
   L glycinylserine + H2O -> Glycine + L-Serine  (cytosol)
   Genes: Ir9_Mm_01083

158. Aminopeptidase  His Gly (AMPTASEHG)
   H2O + L histidinylglycine -> Glycine + L-Histidine  (cytosol)
   Genes: Ir9_Mm_01083

159. Aminopeptidase  His His (AMPTASEHH)
   H2O + L histidinylhistidine -> 2 L-Histidine  (cytosol)
   Genes: Ir9_Mm_01083

160. Aminopeptidase (pro-gly) (AMPTASEPG)
   H2O + L-Prolinylglycine -> Glycine + L-Proline  (cytosol)
   Genes: Ir9_Mm_01083
   Rhea 28799, 28800; MetaNetX MNXR95829

161. Proline dehydrogenase (q8) (PROD3)
   L-Proline + Ubiquinone-8 -> 1-Pyrroline-5-carboxylate + H+ + Ubiquinol-8  (cytosol)
   Genes: Ir9_Mm_00352

162. Adenosine 5'-phosphosulfate reductase; (APSR), EC 1.8.4.10
   Adenosine 5'-phosphosulfate + Reduced thioredoxin -> AMP + 2 H+ + Sulfite + Oxidized thioredoxin  (cytosol)
   Genes: Ir9_Mm_01274
   KEGG R07176; MetaNetX MNXR95901

163. 3-Mercaptopyruvate:Cyanide Sulfurtransferase (HMR_6515)
   Mercaptopyruvate + Sulfite -> Pyruvate + Thiosulfate  (cytosol)

164. Cysteine synthase  Thiosulfate (AHSERL4), EC 2.5.1.47, 2.5.1.49, 4.2.99.8
   O-Acetyl-L-serine + Reduced thioredoxin + Thiosulfate -> Acetate + L-Cysteine + H+ + Sulfite + Oxidized thioredoxin  (cytosol)
   KEGG R04859; MetaNetX MNXR95636

165. Phosphopantothenate-cysteine ligase (PPNCL), EC 6.3.2.5
   D-4'-Phosphopantothenate + CTP + L-Cysteine -> N-((R)-4-Phosphopantothenoyl)-L-cysteine + CDP + H+ + Phosphate  (cytosol)
   Genes: Ir9_Mm_00216
   MetaNetX MNXR103118

166. Ribonucleoside-diphosphate reductase (CDP) (glutaredoxin) (RNDR3b)
   CDP + Glutaredoxin (reduced) -> DCDP + Glutaredoxin (oxidized) + H2O  (cytosol)
   Genes: Ir9_Mm_00135 or Ir9_Mm_00566
   MetaNetX MNXR104065

167. Glutaredoxin reductase (GRXR), EC 1.8.4.2
   Glutaredoxin (oxidized) + 2 Reduced glutathione -> Glutaredoxin (reduced) + Oxidized glutathione  (cytosol)
   Genes: Ir9_Mm_00135
   MetaNetX MNXR100431

168. Phosphoadenylyl-sulfate reductase (glutaredoxin) (PAPSR2), EC 1.8.4.8
   Glutaredoxin (reduced) + 3'-Phosphoadenylyl sulfate -> Glutaredoxin (oxidized) + 2 H+ + Adenosine 3',5'-bisphosphate + Sulfite  (cytosol)
   Genes: Ir9_Mm_00135
   MetaNetX MNXR102377

169. Ribonucleoside-diphosphate reductase (ADP) (glutaredoxin) (RNDR1b)
   ADP + Glutaredoxin (reduced) -> DADP + Glutaredoxin (oxidized) + H2O  (cytosol)
   Genes: Ir9_Mm_00135 or Ir9_Mm_00566
   MetaNetX MNXR104061

170. Adenylate kinase (d form) (ADKd)
   DAMP + DATP <-> 2 DADP  (cytosol)
   Genes: Ir9_Mm_00782
   MetaNetX MNXR95454

171. Ribonucleoside-diphosphate reductase (GDP) (glutaredoxin) (RNDR2b)
   GDP + Glutaredoxin (reduced) -> DGDP + Glutaredoxin (oxidized) + H2O  (cytosol)
   Genes: Ir9_Mm_00135 or Ir9_Mm_00566
   MetaNetX MNXR104063

172. Ribonucleoside-diphosphate reductase (UDP) (glutaredoxin) (RNDR4b)
   Glutaredoxin (reduced) + UDP -> DUDP + Glutaredoxin (oxidized) + H2O  (cytosol)
   Genes: Ir9_Mm_00135 or Ir9_Mm_00566
   MetaNetX MNXR104067

173. Phosphopantothenate-cysteine ligase (PPNCL2_1)
   D-4'-Phosphopantothenate + CTP + L-Cysteine -> N-((R)-4-Phosphopantothenoyl)-L-cysteine + CMP + Diphosphate + H+  (cytosol)
   Genes: Ir9_Mm_00216

174. L-arabinose isomerase (ARAI), EC 5.3.1.4, 5.3.1.5
   L-Arabinose <-> L-Ribulose  (cytosol)
   MetaNetX MNXR95922

175. L-allo-threonine dehydrogenase (ATHRDHr), EC 1.1.1.381
   L-Allo-threonine + Nicotinamide adenine dinucleotide phosphate <-> L-2-Amino-3-oxobutanoate + H+ + Nicotinamide adenine dinucleotide phosphate - reduced  (cytosol)
   Rhea 30055, 30056; KEGG R10851; MetaNetX MNXR96121

176. L-2-amino-3-oxobutanoate decarboxylation (spontaneous) (AOBUTDs), EC 1.1.1.381
   L-2-Amino-3-oxobutanoate + H+ -> Aminoacetone + CO2  (cytosol)
   Genes: none (spontaneous)
   Rhea 25653, 25654; KEGG R03758; MetaNetX MNXR95851

177. Creatinase (CREAT)
   Creatine cytosol + H2O -> Sarcosine + Urea  (cytosol)

178. Sarcosine oxidase  tetrahydrofolate dependent (SARCOX2)
   O2 + Sarcosine + 5,6,7,8-Tetrahydrofolate -> Glycine + Hydrogen peroxide + 5,10-Methylenetetrahydrofolate  (cytosol)

179. Carnitine 3 dehydrogenase (CRNDH)
   L-Carnitine + Nicotinamide adenine dinucleotide -> 3 dehydrocarnitine + H+ + Nicotinamide adenine dinucleotide - reduced  (cytosol)

180. CTP synthase (NH3) (CTPS1_2)
   ATP + Ammonia + UTP -> ADP + CTP + H+ + Phosphate  (cytosol)
   Genes: Ir9_Mm_00655

181. CDP-diacylglycerol synthetase (n-C14:0) (DASYN140), EC 2.7.7.41
   CTP + H+ + 1,2-ditetradecanoyl-sn-glycerol 3-phosphate -> CDP-1,2-ditetradecanoylglycerol + Diphosphate  (cytosol)
   MetaNetX MNXR97155

182. Phosphatidylglycerol synthase (n-C14:0) (PGSA140)
   CDP-1,2-ditetradecanoylglycerol + Glycerol 3-phosphate -> CMP + H+ + Phosphatidylglycerophosphate (ditetradecanoyl, n-C14:0)  (cytosol)
   Genes: Ir9_Mm_01306
   MetaNetX MNXR102590

183. Phosphatidylglycerol phosphate phosphatase (n-C14:0) (PGPP140)
   H2O + Phosphatidylglycerophosphate (ditetradecanoyl, n-C14:0) -> Phosphatidylglycerol (ditetradecanoyl, n-C14:0) + Phosphate  (cytosol)
   Genes: Ir9_Mm_00870
   MetaNetX MNXR102561

184. CDP-diacylglycerol synthetase (n-C16:0) (DASYN160), EC 2.7.7.41
   CTP + H+ + 1,2-dihexadecanoyl-sn-glycerol 3-phosphate -> CDP-1,2-dihexadecanoylglycerol + Diphosphate  (cytosol)
   MetaNetX MNXR97157

185. CDPPT160
   CDP-1,2-dihexadecanoylglycerol + Myo-Inositol -> CMP + H+ + Phosphatidyl 1D myo inositol  (cytosol)
   MetaNetX MNXR96560

186. PLCD
   H2O + Phosphatidyl 1D myo inositol -> 1,2-Diacyl-sn-glycerol (dihexadecanoyl, n-C16:0) + H+ + 1D-myo-Inositol 1-phosphate  (cytosol)
   MetaNetX MNXR102900

187. Diacylglycerol kinase (n-C16:0) (DAGK160), EC 2.7.1.107
   1,2-Diacyl-sn-glycerol (dihexadecanoyl, n-C16:0) + ATP -> ADP + H+ + 1,2-dihexadecanoyl-sn-glycerol 3-phosphate  (cytosol)
   MetaNetX MNXR97094

188. Phosphatidylglycerol synthase (n-C16:0) (PGSA160), EC 2.7.8.5
   CDP-1,2-dihexadecanoylglycerol + Glycerol 3-phosphate -> CMP + H+ + Phosphatidylglycerophosphate (dihexadecanoyl, n-C16:0)  (cytosol)
   Genes: Ir9_Mm_01306
   MetaNetX MNXR102592

189. Phosphatidylglycerol phosphate phosphatase (n-C16:0) (PGPP160), EC 3.1.3.27
   H2O + Phosphatidylglycerophosphate (dihexadecanoyl, n-C16:0) -> Phosphatidylglycerol (dihexadecanoyl, n-C16:0) + Phosphate  (cytosol)
   Genes: Ir9_Mm_00870
   MetaNetX MNXR102563

190. CDP-diacylglycerol synthetase (n-C18:0) (DASYN180), EC 2.7.7.41
   CTP + H+ + 1,2-dioctadecanoyl-sn-glycerol 3-phosphate -> CDP-1,2-dioctadecanoylglycerol + Diphosphate  (cytosol)
   MetaNetX MNXR97160

191. Phosphatidylglycerol synthase (n-C18:0) (PGSA180), EC 2.7.8.5
   CDP-1,2-dioctadecanoylglycerol + Glycerol 3-phosphate -> CMP + H+ + Phosphatidylglycerophosphate (dioctadecanoyl, n-C18:0)  (cytosol)
   Genes: Ir9_Mm_01306
   MetaNetX MNXR102595

192. Phosphatidylglycerol phosphate phosphatase (n-C18:0) (PGPP180), EC 3.1.3.27
   H2O + Phosphatidylglycerophosphate (dioctadecanoyl, n-C18:0) -> Phosphatidylglycerol (dioctadecanoyl, n-C18:0) + Phosphate  (cytosol)
   Genes: Ir9_Mm_00870
   MetaNetX MNXR102566

193. CDP-diacylglycerol synthetase (n-C18:1) (DASYN181), EC 2.7.7.41
   CTP + H+ + 1,2-dioctadec-11-enoyl-sn-glycerol 3-phosphate -> CDP-1,2-dioctadec-11-enoylglycerol + Diphosphate  (cytosol)
   MetaNetX MNXR97161

194. Phosphatidylglycerol synthase (n-C18:1) (PGSA181), EC 2.7.8.5
   CDP-1,2-dioctadec-11-enoylglycerol + Glycerol 3-phosphate -> CMP + H+ + Phosphatidylglycerophosphate (dioctadec-11-enoyl, n-C18:1)  (cytosol)
   Genes: Ir9_Mm_01306
   MetaNetX MNXR102596

195. Phosphatidylglycerol phosphate phosphatase (n-C18:1) (PGPP181), EC 3.1.3.27
   H2O + Phosphatidylglycerophosphate (dioctadec-11-enoyl, n-C18:1) -> Phosphatidylglycerol (dioctadec-11-enoyl, n-C18:1) + Phosphate  (cytosol)
   Genes: Ir9_Mm_00870
   MetaNetX MNXR102567

196. Deoxyadenosine kinase (DADNK_1)
   ATP + Deoxyadenosine -> ADP + DAMP + H+  (cytosol)

197. Diacylglycerol kinase (n-C12:0) (DAGK120)
   1,2-Diacyl-sn-glycerol (didodecanoyl, n-C12:0) + ATP -> ADP + H+ + 1,2-didodecanoyl-sn-glycerol 3-phosphate  (cytosol)
   MetaNetX MNXR97091

198. Diacylglycerol kinase (n-C14:0) (DAGK140)
   1,2-Diacyl-sn-glycerol (ditetradecanoyl, n-C14:0) + ATP -> ADP + H+ + 1,2-ditetradecanoyl-sn-glycerol 3-phosphate  (cytosol)
   MetaNetX MNXR97092

199. Diacylglycerol kinase (n-C14:1) (DAGK141)
   1,2-Diacyl-sn-glycerol (ditetradec-7-enoyl, n-C14:1) + ATP -> ADP + H+ + 1,2-ditetradec-7-enoyl-sn-glycerol 3-phosphate  (cytosol)
   MetaNetX MNXR97093

200. Diacylglycerol kinase (n-C18:0) (DAGK180)
   1,2-Diacyl-sn-glycerol (dioctadecanoyl, n-C18:0) + ATP -> ADP + H+ + 1,2-dioctadecanoyl-sn-glycerol 3-phosphate  (cytosol)
   MetaNetX MNXR97098

201. Diacylglycerol kinase (n-C18:1) (DAGK181)
   1,2-Diacyl-sn-glycerol (dioctadec-11-enoyl, n-C18:1) + ATP -> ADP + H+ + 1,2-dioctadec-11-enoyl-sn-glycerol 3-phosphate  (cytosol)
   MetaNetX MNXR97100

202. Palmitoyl CoA desaturase  n C160CoA   n C161CoA (DESAT16), EC 1.14.19.1
   H+ + Nicotinamide adenine dinucleotide phosphate - reduced + O2 + Palmitoyl-CoA (n-C16:0CoA) -> 2 H2O + Hexadecenoyl-CoA (n-C16:1CoA) + Nicotinamide adenine dinucleotide phosphate  (cytosol)
   Genes: Ir9_Mm_00811
   MetaNetX MNXR97238

203. Fatty-acid-CoA thioesterase (hexadecenoate) (FACOAE161)
   H2O + Hexadecenoyl-CoA (n-C16:1CoA) -> Coenzyme A + H+ + Hexadecenoate (n-C16:1)  (cytosol)
   MetaNetX MNXR99132

204. Diguanylate cyclase (DGUNC)
   2 GTP -> Cyclic diguanosine monophosphate + 2 Diphosphate  (cytosol)
   Genes: Ir9_Mm_00926 or Ir9_Mm_00957
   MetaNetX MNXR97353

205. 3,5-cyclic-nucleotide phosphodiesterase (CDGUNPD)
   Cyclic diguanosine monophosphate + H2O -> 5-Phosphoguanylyl(3->5)guanosine + H+  (cytosol)
   Genes: Ir9_Mm_00274 or Ir9_Mm_00837
   MetaNetX MNXR96524

206. Linear diguanylate phosphodiesterase (LDGUNPD)
   5-Phosphoguanylyl(3->5)guanosine + H2O -> 2 GMP + H+  (cytosol)
   MetaNetX MNXR101036

207. Dihydroneopterin aldolase (DHNPA_1)
   Dihydroneopterin -> 2 Amino 4 hydroxy 6 hydroxymethyl 7 8 dihydropteridine + Glycolaldehyde  (cytosol)
   Genes: Ir9_Mm_01150
   MetaNetX MNXR138235

208. 2-amino-4-hydroxy-6-hydroxymethyldihydropteridine diphosphokinase (HPPK)
   2 Amino 4 hydroxy 6 hydroxymethyl 7 8 dihydropteridine + ATP -> 2 Amino 4 hydroxy 6 hydroxymethyl 7 8 dihydropteridine diphosphate + AMP + H+  (cytosol)
   Genes: Ir9_Mm_01346
   MetaNetX MNXR138523

209. Dihydropteroate synthase (FOLD3), EC 2.5.1.15
   2 Amino 4 hydroxy 6 hydroxymethyl 7 8 dihydropteridine diphosphate + 4-Aminobenzoate -> Dihydropteroate + Diphosphate  (cytosol)
   Genes: Ir9_Mm_01347
   MetaNetX MNXR143108

210. Deoxyuridine kinase (ATP:Deoxyuridine) (DURIK1_1)
   ATP + Deoxyuridine -> ADP + DUMP + H+  (cytosol)

211. Enoyl-[acyl-carrier-protein] reductase (NADH) (n-C8:0) (EAR80x), EC 2.3.1.-
   H+ + Nicotinamide adenine dinucleotide - reduced + Trans-Oct-2-enoyl-[acyl-carrier protein] -> Nicotinamide adenine dinucleotide + Octanoyl-ACP (n-C8:0ACP)  (cytosol)
   Genes: Ir9_Mm_00754
   MetaNetX MNXR97867

212. Enoyl-[acyl-carrier-protein] reductase (NADPH) (n-C8:0) (EAR80y), EC 2.3.1.86
   H+ + Nicotinamide adenine dinucleotide phosphate - reduced + Trans-Oct-2-enoyl-[acyl-carrier protein] -> Nicotinamide adenine dinucleotide phosphate + Octanoyl-ACP (n-C8:0ACP)  (cytosol)
   Genes: Ir9_Mm_00754
   MetaNetX MNXR97868

213. Fatty-acid-CoA thioesterase (tetradecanoate) (FACOAE140), EC 3.1.2.2
   H2O + Tetradecanoyl-CoA (n-C14:0CoA) -> Coenzyme A + H+ + Tetradecanoate (n-C14:0)  (cytosol)
   MetaNetX MNXR99129

214. Fatty-acid-CoA thioesterase (tetradecenoate) (FACOAE141)
   H2O + Tetradecenoyl-CoA (n-C14:1CoA) -> Coenzyme A + H+ + Tetradecenoate (n-C14:1)  (cytosol)
   MetaNetX MNXR99130

215. Ferric dicitrate chelation (FE3DCITCH)
   2 Citrate + Iron (Fe3+) <-> Fe(III)dicitrate  (cytosol)
   Genes: none (spontaneous)

216. Ferripyoverdine complex formation  P putida KT2440 specific (FE3PYOVDL2)
   Iron (Fe3+) + Pyoverdine P putida specific <-> Ferrypyoverdine P putida KT2440 specific  (extracellular space)
   Genes: none (spontaneous)

217. Fe-enterobactin reduction via nadph (FEENTERR4)
   2 Fe-enterobactin + Nicotinamide adenine dinucleotide phosphate - reduced -> 2 Enterochelin + 2 Fe2+ + H+ + Nicotinamide adenine dinucleotide phosphate  (cytosol)

218. FMN adenylyltransferase (FMNAT_1)
   ATP + FMN C17H19N4O9P + H+ -> Flavin adenine dinucleotide oxidized + Diphosphate  (cytosol)

219. GDP diphosphokinase (GDPDPK), EC 2.7.6.5
   ATP + GDP -> AMP + H+ + Guanosine 3',5'-bis(diphosphate)  (cytosol)
   Genes: Ir9_Mm_00532
   Rhea 28098, 28099; MetaNetX MNXR100088

220. GDPDPKE
   ATP + GTP + 6 H+ -> AMP + PppGpp  (cytosol)
   Genes: Ir9_Mm_00532

221. PPGPPDPE
   H2O + PppGpp -> GTP + 7 H+ + Diphosphate  (cytosol)
   Genes: Ir9_Mm_00532

222. Guanosine 3'-diphosphate 5'-triphosphate 3'-diphosphatase (GDPTPDP), EC 3.1.7.2
   Guanosine 3'-diphosphate 5'-triphosphate + H2O -> GTP + Diphosphate  (cytosol)
   Genes: Ir9_Mm_00532
   Rhea 33055, 33056; MetaNetX MNXR100094

223. Glyoxylate oxidase (GLXO1)
   Glyoxylate + H2O + Nicotinamide adenine dinucleotide -> 2 H+ + Nicotinamide adenine dinucleotide - reduced + Oxalate  (cytosol)
   MetaNetX MNXR100304

224. Hydrolysis of glycylphenylalanine (GLYPHEHYc), EC 3.4.11.2
   Glycylphenylalanine + H2O -> Glycine + L-Phenylalanine  (cytosol)
   Genes: Ir9_Mm_01083
   MetaNetX MNXR143145

225. GTP cyclohydrolase I (GTPCI), EC 3.5.4.16
   GTP + H2O -> 2-Amino-4-hydroxy-6-(erythro-1,2,3-trihydroxypropyl)dihydropteridine triphosphate + Formate + H+  (cytosol)
   Genes: Ir9_Mm_01170
   Rhea 17473, 17474; KEGG R00424; MetaNetX MNXR100453

226. 6-pyruvoyltetrahydropterin synthase (PTHPS_1)
   2-Amino-4-hydroxy-6-(erythro-1,2,3-trihydroxypropyl)dihydropteridine triphosphate <-> 6-Pyruvoyl-5,6,7,8-tetrahydropterin + Inorganic triphosphate  (cytosol)
   Genes: Ir9_Mm_01044

227. Adenylate kinase (Inorganic triphosphate) (ADK2), EC 2.7.4.3
   AMP + Inorganic triphosphate <-> ADP + Diphosphate  (cytosol)
   Genes: Ir9_Mm_00782
   MetaNetX MNXR95451

228. FORMATE-DEHYDROGENASE-NADP+-RXN (FDH6r)
   Formate + Nicotinamide adenine dinucleotide phosphate -> CO2 + Nicotinamide adenine dinucleotide phosphate - reduced  (cytosol)

229. Carboxylic acid dissociation (H2CO3D)
   CO2 + H2O <-> Carbonic acid  (cytosol)
   Genes: Ir9_Mm_00766
   MetaNetX MNXR138493

230. Carboxylic acid dissociation (H2CO3D2)
   H+ + Bicarbonate <-> Carbonic acid  (cytosol)
   Genes: none (spontaneous)
   MetaNetX MNXR138494

231. Hydroxymethylbilane synthase (HMBS_1)
   H2O + 4 Porphobilinogen -> 4 H+ + Hydroxymethylbilane + 4 Ammonia  (cytosol)
   Genes: Ir9_Mm_00530

232. 6-hydroxymethyl-dihydropterin pyrophosphokinase (HPPK2_1)
   6-hydroxymethyl dihydropterin + ATP -> 6-hydroxymethyl-dihydropterin pyrophosphate + AMP + H+  (cytosol)
   Genes: Ir9_Mm_01346

233. Inorganic diphosphatase (IDPh_1)
   H2O + Diphosphate -> 2 Phosphate + H+  (cytosol)
   Genes: Ir9_Mm_00575

234. L-alanyl-gamma-L-glutamate peptidase (LALGP), EC 3.4.13.18
   L-alanine-L-glutamate + H2O -> L-Alanine + L-Glutamate  (cytosol)
   Genes: Ir9_Mm_01083
   Rhea 29335, 29336; MetaNetX MNXR101011

235. Lysophospholipase L2 (2-acylglycerophosphoethanolamine, n-C14:1) (LPLIPAL2E141)
   2-Acyl-sn-glycero-3-phosphoethanolamine (n-C14:1) + H2O -> Sn-Glycero-3-phosphoethanolamine + H+ + Tetradecenoate (n-C14:1)  (cytosol)
   MetaNetX MNXR101185

236. Murein crosslinking transpeptidase 1A:(A2pm->D-ala) (periplasm) (MCTP1App)
   Two linked disacharide pentapeptide murein units (uncrosslinked, middle of chain) -> D-Alanine + Two disacharide linked murein units, pentapeptide crosslinked tetrapeptide (A2pm->D-ala) (middle of chain)  (periplasm)
   Genes: Ir9_Mm_00579 or Ir9_Mm_00848 or Ir9_Mm_00953
   MetaNetX MNXR101426

237. Murein D,D-carboxypeptidase (murein5px4p) (periplasm) (MDDCP1pp), EC 3.4.16.4
   H2O + Two disacharide linked murein units, pentapeptide crosslinked tetrapeptide (A2pm->D-ala) (middle of chain) -> D-Alanine + Two disacharide linked murein units, tetrapeptide corsslinked tetrapeptide (A2pm->D-ala) (middle of chain)  (periplasm)
   Genes: Ir9_Mm_00012 or Ir9_Mm_00270 or Ir9_Mm_00338
   MetaNetX MNXR143206

238. Murein D,D-endopeptidase (murein4px4p) (periplasm) (MDDEP1pp)
   H2O + Two disacharide linked murein units, tetrapeptide corsslinked tetrapeptide (A2pm->D-ala) (middle of chain) -> Two linked disacharide tetrapeptide murein units (uncrosslinked, middle of chain)  (periplasm)
   Genes: Ir9_Mm_00338 or Ir9_Mm_01301
   MetaNetX MNXR143210

239. Murein lytic transglycosylase (murein4p4p) (periplasm) (MLTGY1pp)
   Two linked disacharide tetrapeptide murein units (uncrosslinked, middle of chain) -> 2 N-Acetyl-D-glucosamine(anhydrous)N-Acetylmuramyl-tetrapeptide  (periplasm)
   Genes: Ir9_Mm_00121 or Ir9_Mm_00768
   MetaNetX MNXR143245

240. N-Acetyl-D-glucosamine(anhydrous)N-Acetylmuramyl-tetrapeptide amidase (periplasm) (AGM4PApp)
   N-Acetyl-D-glucosamine(anhydrous)N-Acetylmuramyl-tetrapeptide + H2O -> L-alanine-D-glutamate-meso-2,6-diaminoheptanedioate-D-alanine + N-Acetyl-D-glucosamine(anhydrous)N-Acetylmuramic acid  (periplasm)
   Genes: Ir9_Mm_00311
   MetaNetX MNXR95546

241. Murein D,D-endopeptidase (murein5px4p) (periplasm) (MDDEP3pp)
   H2O + Two disacharide linked murein units, pentapeptide crosslinked tetrapeptide (A2pm->D-ala) (middle of chain) -> Two linked disacharide pentapeptide and tetrapeptide murein units (uncrosslinked, middle of chain)  (periplasm)
   Genes: Ir9_Mm_00338 or Ir9_Mm_01301
   MetaNetX MNXR101436

242. Murein D,D-carboxypeptidase (murein5p4p) (periplasm) (MDDCP4pp), EC 3.4.16.4
   H2O + Two linked disacharide pentapeptide and tetrapeptide murein units (uncrosslinked, middle of chain) -> D-Alanine + Two linked disacharide tetrapeptide murein units (uncrosslinked, middle of chain)  (periplasm)
   Genes: Ir9_Mm_00012 or Ir9_Mm_00270 or Ir9_Mm_00338
   MetaNetX MNXR143208

243. Murein L,D-carboxypeptidase (murein5px4p) (periplasm) (MLDCP1App), EC 3.4.17.13
   H2O + Two disacharide linked murein units, pentapeptide crosslinked tetrapeptide (A2pm->D-ala) (middle of chain) -> D-Alanyl-D-alanine + Two disacharide linked murein units, tripeptide crosslinked tetrapeptide (A2pm->D-ala) (middle of chain)  (periplasm)
   MetaNetX MNXR143237

244. D alanine D alanine dipeptidase (ALAALAD_1), EC 3.4.13.22
   D-Alanyl-D-alanine + H2O -> 2 D-Alanine  (periplasm)
   Genes: Ir9_Mm_00961
   Rhea 20661, 20662; KEGG R07651; MetaNetX MNXR95675

245. Murein D,D-endopeptidase (murein3px4p) (periplasm) (MDDEP2pp)
   H2O + Two disacharide linked murein units, tripeptide crosslinked tetrapeptide (A2pm->D-ala) (middle of chain) -> Two linked disacharide tetrapeptide and tripeptide murein units (uncrosslinked, middle of chain)  (periplasm)
   Genes: Ir9_Mm_00338 or Ir9_Mm_01301
   MetaNetX MNXR101435

246. Murein lytic transglycosylase (murein4p3p) (periplasm) (MLTGY2pp)
   Two linked disacharide tetrapeptide and tripeptide murein units (uncrosslinked, middle of chain) -> N-Acetyl-D-glucosamine(anhydrous)N-Acetylmuramyl-tripeptide + N-Acetyl-D-glucosamine(anhydrous)N-Acetylmuramyl-tetrapeptide  (periplasm)
   Genes: Ir9_Mm_00121 or Ir9_Mm_00768
   MetaNetX MNXR143246

247. N-Acetyl-D-glucosamine(anhydrous)N-Acetylmuramyl-tripeptide amidase (periplasm) (AGM3PApp)
   N-Acetyl-D-glucosamine(anhydrous)N-Acetylmuramyl-tripeptide + H2O -> L-alanine-D-glutamate-meso-2,6-diaminoheptanedioate + N-Acetyl-D-glucosamine(anhydrous)N-Acetylmuramic acid  (periplasm)
   Genes: Ir9_Mm_00311
   MetaNetX MNXR95543

248. Murein crosslinking transpeptidase 1B:(A2pm->A2pm) (periplasm) (MCTP1Bpp)
   Two linked disacharide pentapeptide murein units (uncrosslinked, middle of chain) -> D-Alanyl-D-alanine + Two disacharide linked murein units, pentapeptide corsslinked tripeptide (A2pm->A2pm) (middle of chain)  (periplasm)
   Genes: Ir9_Mm_00848 or Ir9_Mm_00953
   MetaNetX MNXR143204

249. Murein L,D-carboxypeptidase (murein5px3p) (periplasm) (MLDCP3App), EC 3.4.17.13
   H2O + Two disacharide linked murein units, pentapeptide corsslinked tripeptide (A2pm->A2pm) (middle of chain) -> D-Alanyl-D-alanine + Two disacharide linked murein units, tripeptide crosslinked tripeptide (A2pm->A2pm) (middle of chain)  (periplasm)
   MetaNetX MNXR143241

250. Murein L,D-endopeptidase (murein3px3p) (periplasm) (MLDEP1pp)
   H2O + Two disacharide linked murein units, tripeptide crosslinked tripeptide (A2pm->A2pm) (middle of chain) -> Two linked disacharide tripeptide murein units (uncrosslinked, middle of chain)  (periplasm)
   Genes: Ir9_Mm_00361 or Ir9_Mm_01300
   MetaNetX MNXR143242

251. Murein lytic transglycosylase (murein3p3p) (periplasm) (MLTGY3pp)
   Two linked disacharide tripeptide murein units (uncrosslinked, middle of chain) -> 2 N-Acetyl-D-glucosamine(anhydrous)N-Acetylmuramyl-tripeptide  (periplasm)
   Genes: Ir9_Mm_00121 or Ir9_Mm_00768
   MetaNetX MNXR143247

252. Murein L,D-endopeptidase (murein5px3p) (periplasm) (MLDEP2pp)
   H2O + Two disacharide linked murein units, pentapeptide corsslinked tripeptide (A2pm->A2pm) (middle of chain) -> Two linked disacharide pentapeptide and tripeptide murein units (uncrosslinked, middle of chain)  (periplasm)
   Genes: Ir9_Mm_00361 or Ir9_Mm_01300
   MetaNetX MNXR143243

253. Murein D,D-carboxypeptidase (murein5p3p) (periplasm) (MDDCP5pp), EC 3.4.16.4
   H2O + Two linked disacharide pentapeptide and tripeptide murein units (uncrosslinked, middle of chain) -> D-Alanine + Two linked disacharide tetrapeptide and tripeptide murein units (uncrosslinked, middle of chain)  (periplasm)
   Genes: Ir9_Mm_00012 or Ir9_Mm_00270 or Ir9_Mm_00338
   MetaNetX MNXR143209

254. Murein crosslinking transpeptidase 1A:(A2pm->D-ala) (periplasm) (MCTP2App)
   Three linked disacharide pentapeptide murein units (uncrosslinked, middle of chain) -> 2 D-Alanine + Three disacharide linked murein units (pentapeptide crosslinked tetrapeptide (A2pm->D-ala) tetrapeptide corsslinked tetrapeptide (A2pm->D-ala)) (middle of chain)  (periplasm)
   Genes: Ir9_Mm_00579 or Ir9_Mm_00848 or Ir9_Mm_00953
   MetaNetX MNXR143205